Pathway figure: Functional roles of miR-23 in organ development
Paper: Recent advances of miR-23 in human diseases and growth development. Xu Qian, et al. Noncoding RNA Res. 2025 Apr;11(NA). PMC11787465, F5
Candidate Homo sapiens genes, from OCR of the figure and alias matching: CTNNB1, HAS2, CUL3, RUNX2, SATB2, SFRP4, GAS5, HMGN2, PTEN

Caption: Functional roles of miR-23 in organ development. This diagram illustrates the diverse functional roles of miR-23 in regulating various biological processes during organ development. Each circle represents the interaction genes and related pathways of miR-23 in different organs, which are displayed in yellow, red, green, purple, and blue for uterus, heart, skeleton, tooth, and pituitary tissues. The research on miR-23 in the skeleton is the most extensive among all the organs shown in the figure. This figure was drawn by Figdraw (https://www.figdraw.com)
